dihydropteroate synthase (EC 2.5.1.15): catalytic mechanism

Dihydropteroate synthase (DHPS) is essential for the de novo synthesis of folate in prokaryotes, in lower eukaryotes such as protozoa and yeast, and in plants. DHPS is absent in mammals. This makes it an ideal drug target.
Reference protein: Dihydropteroate synthase, folP (P0AC13) of Escherichia coli (strain K12)
Reaction: 4-aminobenzoate (CHEBI:17836) + (7,8-dihydropterin-6-yl)methyl diphosphate(3-) (CHEBI:72950) => 7,8-dihydropteroate (CHEBI:17839) + diphosphate(3-) (CHEBI:33019)

Mechanism proposal 1 (rating 3 of 3): DHPS catalyses the reaction of para-aminobenzoic acid (pABA) with 7,8-dihydropterin-pyrophosphate to form pyrophosphate and 7,8-dihydropteroate. The condensation of pABA with DHPPP to form 7,8-dihydropteroate occurs via an SN1 reaction mechanism in an ordered manner in which DHPPP first binds DHPS, which then eliminates its pyrophosphate group (PPi) prior to pABA binding by stabilizing the cationic intermediate DHP+. Two positively charged residues in the enzyme polarise the C6-C9 bond of the substrate, facilitating the nucleophilic attack.
Step 1. 
References: Crystal structure of Mycobacterium tuberculosis 6-hydroxymethyl-7,8-dihydropteroate synthase in complex with pterin monophosphate: new insight into the enzymatic mechanism and sulfa-drug action (PMID:11007651); Crystal structure of the anti-bacterial sulfonamide drug target dihydropteroate synthase (PMID:9187658); Structure and function of the dihydropteroate synthase from staphylococcus aureus (PMID:9149138); Replacing sulfa drugs with novel DHPS inhibitors (PMID:23859210); Catalysis and Sulfa Drug Resistance in Dihydropteroate Synthase (PMID:22383850); Crystal Structure of 7,8-Dihydropteroate Synthase from Bacillus anthracis (PMID:15341734)

Catalytic residues:
- Lys221 (Lys221 in PDB 1aj0 chain A, CATH 3.20.20.20): activator
- Arg255 (Arg255 in PDB 1aj0 chain A, CATH 3.20.20.20): activator
